Compound: Paerucumarin
KEGG compound C22449

## Properties
- Formula: C10H5NO4
- Exact mass: 203.0219
- Mol weight: 203.15

## Reactions
- (2E)-3-(4-Hydroxyphenyl)-2-isocyanoprop-2-enoate <=> Paerucumarin (R12884)

## Pathways
- Biosynthesis of various other secondary metabolites (map00997)
- Biosynthesis of secondary metabolites (map01110)

## Classification
- Secondary metabolites in pathway maps [br08011.html] > Biosynthetic pathways and modules of secondary metabolites

## Cross-references
- PubChem: 497619808
